ipatasertib
Type: synthetic organic

Targets:
AKT serine/threonine kinase 1 [AKT1] (inhibitor, inhibition; pIC50 9.0; human; PMID 22934575)
AKT serine/threonine kinase 2 [AKT2] (inhibitor, inhibition; pIC50 7.7; human; PMID 22934575)
AKT serine/threonine kinase 3 [AKT3] (inhibitor, inhibition; pIC50 8.1; human; PMID 22934575)
Protein kinase G (PKG) 1 [PRKG1] (inhibitor, inhibition; pIC50 7.2; human; PMID 22934575)